Text mining of the figure suggests these Homo sapiens genes: MLKL, RIPK1, RIPK3, FADD, TRADD, BAX, ULK1, ULK2, ATG13

Caption: Schematic illustration of necroptosis, apoptosis and autophagy. Atg 13, autophagy‐related protein 13; Cyt‐c, cytochrome c; FADD, FAS‐associated death domain; LC3II, light chain 3 II; MLKL, mixed lineage kinase domain‐like protein; RIPK1, receptor‐interacting kinase 1; RIPK3, receptor‐interacting kinase 3; TLRs, toll‐like receptors; TNFR1, tumour necrosis factor receptor 1; TRADD, TNFR‐associated death domain; TRAF, tumour necrosis factor receptor associated factor; TRIF, toll interleukin 1 receptor‐domain‐containing adapter‐inducing interferon‐β; ULK 1, autophagy activating kinase 1; ULK 2, autophagy activating kinase 2
Paper: The PI3K/AKT signalling pathway in inflammation, cell death and glial scar formation after traumatic spinal cord injury: Mechanisms and therapeutic opportunities. Xuegang He, et al. Cell Prolif. 2022 Sep;55(9):e13275. PMC9436900, F2
Pathway figure: PI3K/AKT signalling pathway in inflammation, cell death and glial scar formation after traumatic spinal cord injury: Mechanisms and therapeutic opportunities
